Organism: Homo sapiens

Steps in order:

(1) TP53 binds the PIDD1 gene
Inputs: p-S15,S20-TP53 Tetramer + PIDD1 Gene
Outputs: p-S15,S20-TP53 Tetramer:PIDD1 Gene
Compartment: nucleoplasm
TP53 (p53) binds an evolutionarily conserved p53 response element in the 5' UTR of the PIDD1 gene (Lin et al. 2000).
Where:
  p-S15,S20-TP53 Tetramer = complex of 4 p-S15,S20-TP53
  p-S15,S20-TP53: with O-phospho-L-serine at 20, O-phospho-L-serine at 15
  p-S15,S20-TP53 Tetramer:PIDD1 Gene = complex of p-S15,S20-TP53 Tetramer, PIDD1 Gene
PMID: 10973264
Follows, from another pathway: CHEK2 phosphorylates TP53; CHEK1 phosphorylates TP53; PLK3 phosphorylates TP53
Leads to: step 2

(2) TP53 stimulates PIDD1 expression
Inputs: PIDD1 Gene
Outputs: PIDD1
Compartment: nucleoplasm
Positive regulators: p-S15,S20-TP53 Tetramer:PIDD1 Gene (active unit: p-S15,S20-TP53 Tetramer)
Upon binding to the p53 response element in the 5' UTR of the PIDD1 gene, TP53 (p53) promotes PIDD1 transcription (Lin et al. 2000).
PMID: 10973264
Leads to: step 3

(3) ATM phosphorylates PIDD1
Inputs: PIDD1 + ATP
Outputs: ADP + p-T788-PIDD1
Compartment: nucleoplasm
Enzyme or catalyst: p-S1981,Ac-K3016-ATM, protein serine/threonine kinase activity (EC 2.7.11.-)
In response to DNA damage, activated ATM phosphorylates PIDD1 at threonine residue T788, a prerequisite for the subsequent interaction with CRADD (RAIDD) (Ando et al. 2012).
Where:
  p-T788-PIDD1: with O-phospho-L-threonine at 788
  p-S1981,Ac-K3016-ATM: with O-phospho-L-serine at 1981, N6-acetyl-L-lysine at 3016
PMID: 22854598
Follows, from another pathway: MRN activates ATM
Leads to: step 4

(4) PIDD1 translocates to the cytosol
Inputs: p-T788-PIDD1 [nucleoplasm]
Outputs: p-T788-PIDD1 [cytosol]
PIDD1 can localize both to the nucleus and to the cytoplasm. It is not known whether ATM-mediated phosphorylation regulates PIDD1 localization, but PIDDosome formation and caspase-2 activation is thought to be predominantly cytoplasmic (Ando et al. 2012).
PMID: 22854598
Leads to: step 5

(5) PIDD1 associates with CRADD
Inputs: 5 p-T788-PIDD1 + 7 CRADD
Outputs: PIDDosome
Compartment: cytosol
PIDD1 phosphorylated by ATM at threonine residue T788 associates with CRADD (RAIDD), forming a multisubunit structure known as the PIDDosome (Tinel and Tschopp 2004, Ando et al. 2012). The PIDDosome consists of 5 molecules of PIDD1 and 5-7 molecules of CRADD (Nematollahi et al. 2015).
Where:
  PIDDosome = complex of 5 p-T788-PIDD1, 7 CRADD
PMID: 22854598, 25528640, 15073321
Leads to: step 6

(6) The PIDDosome binds CASP2
Inputs: PIDDosome + CASP2(2-452)
Outputs: PIDDosome:CASP2(2-452)
Compartment: cytosol
PIDD1, when phosphorylated by ATM at threonine residue T788, associates with CRADD (RAIDD), forming a multisubunit structure known as the PIDDosome (Tinel and Tschopp 2004, Ando et al. 2012). The PIDDosome binds procaspase-2 (CASP2), with CASP2 directly interacting with the CRADD subunit (Tinel and Tschopp 2004).
Where:
  PIDDosome:CASP2(2-452) = complex of PIDDosome, CASP2(2-452)
PMID: 22854598, 15073321
Leads to: step 7

(7) The PIDDosome activates CASP2
Inputs: PIDDosome:CASP2(2-452)
Outputs: PIDDosome + CASP2(170-325) + CASP2(348-452)
Compartment: cytosol
Enzyme or catalyst: PIDDosome:CASP2(2-452), cysteine-type endopeptidase activity (EC 3.4.22.-)
The PIDDosome promotes activation of CASP2 (caspase-2) by proteolytic cleavage, triggering apoptosis (Tinel and Tschopp 2004). The PIDDosome may also participate in the proteolytic activation of CASP3 and CASP7 (Berube et al. 2005).
PMID: 16183742, 15073321

(8) TP53 binds the NLRC4 gene
Inputs: p-S15,S20-TP53 Tetramer + Ipaf Gene (NLRC4)
Outputs: p-S15,S20-TP53:NLRC4 Gene
Compartment: nucleoplasm
TP53 (p53) binds the p53 response element in the promoter of the NLRC4 (Ipaf) gene (Sadasivam et al. 2005).
Where:
  p-S15,S20-TP53:NLRC4 Gene = complex of p-S15,S20-TP53 Tetramer, Ipaf Gene (NLRC4)
PMID: 15580302
Follows, from another pathway: CHEK2 phosphorylates TP53; CHEK1 phosphorylates TP53; PLK3 phosphorylates TP53
Leads to: step 9

(9) TP53 stimulates NLRC4 expression
Inputs: Ipaf Gene (NLRC4) [nucleoplasm]
Outputs: NLRC4 [cytosol]
Positive regulators: p-S15,S20-TP53:NLRC4 Gene [nucleoplasm] (active unit: p-S15,S20-TP53 Tetramer)
The binding of TP53 (p53) to the p53 response element in the promoter of the NLRC4 (Ipaf) gene promotes NLRC4 transcription. NLRC4 is an activator of caspase-1 (CASP1) (Poyet et al. 2001), which is also a TP53 target. NLRC4 and CASP1 play an important role in innate immunity via inflammasome-mediated destruction of pathogenic bacteria and fungi (Schroder and Tschopp 2010). NLRC4 contributes to cell death (Sadasivam et al. 2005), possibly through interleukin-1-mediated pyroptosis (Brough and Rothwell 2007).
PMID: 17284521, 15580302, 20303873, 11390368, 11278253
Leads on, in another pathway, to: IPAF is activated

(10) TP53 family members bind the CASP1 gene
Inputs: CASP1 Gene + p-S15,S20-TP53,TP63,TP73
Outputs: (p-S15,S20-TP53,TP63,TP73):CASP1 Gene
Compartment: nucleoplasm
TP53 (p53) (Gupta et al. 2001), TP63 (p63) (Celardo et al. 2013) or TP73 (p73) (Jain et al. 2005) bind the p53 response element in the promoter of the CASP1 (caspase-1) gene.
Where:
  p-S15,S20-TP53,TP63,TP73 = any of p-S15,S20-TP53 Tetramer, p63 tetramer, TP73 Tetramer
  p63 tetramer = complex of 4 TP63
  TP73 Tetramer = complex of 4 TP73
  (p-S15,S20-TP53,TP63,TP73):CASP1 Gene = complex of CASP1 Gene, p-S15,S20-TP53,TP63,TP73
PMID: 23703390, 16135520, 11278253
Leads to: step 11

(11) TP53 family members stimulate CASP1 expression
Inputs: CASP1 Gene [nucleoplasm]
Outputs: CASP1(1-404) [cytosol]
Positive regulators: (p-S15,S20-TP53,TP63,TP73):CASP1 Gene [nucleoplasm] (active unit: p-S15,S20-TP53,TP63,TP73)
Upon binding to the p53 response element in the promoter of the caspase-1 (CASP1) gene, TP53 (p53), TP63 (p63) or TP73 (p73) stimulates transcription of CASP1 (Gupta et al. 2001, Jain et al. 2005, Celardo et al. 2013). CASP1 acts as the interleukin-1 beta (IL1B) converting enzyme (Cerretti et al. 1992) and is involved in the inflammation-related cell death - pyroptosis (Miura et al. 1993, Brough and Rothwell 2007).
PMID: 23703390, 16135520, 17284521, 8242741, 11278253, 1373520

(12) TP53 binds the CASP6 gene
Inputs: CASP6 Gene + p-S15,S20-TP53 Tetramer
Outputs: p-S15,S20-TP53 Tetramer:CASP6 Gene
Compartment: nucleoplasm
TP53 (p53) binds the p53 response element located in the third intron of the caspase-6 (CASP6) gene (MacLachlan and El-Deiry 2002).
Where:
  p-S15,S20-TP53 Tetramer:CASP6 Gene = complex of CASP6 Gene, p-S15,S20-TP53 Tetramer
PMID: 12089322
Follows, from another pathway: CHEK2 phosphorylates TP53; CHEK1 phosphorylates TP53; PLK3 phosphorylates TP53
Leads to: step 13

(13) TP53 stimulates CASP6 expression
Inputs: CASP6 Gene [nucleoplasm]
Outputs: CASP6 (1-293) [cytosol]
Positive regulators: p-S15,S20-TP53 Tetramer:CASP6 Gene [nucleoplasm] (active unit: p-S15,S20-TP53 Tetramer)
Binding of TP53 (p53) to the third intron of the CASP6 (caspase-6) gene stimulates CASP6 expression (MacLachlan and El-Deiry 2002).
PMID: 12089322

(14) TP53 binds the CASP10 gene
Inputs: p-S15,S20-TP53 Tetramer + CASP10 Gene
Outputs: p-S15,S20-TP53 Tetramer:CASP10 Gene
Compartment: nucleoplasm
The CASP10 (caspase-10) gene locus contains multiple p53 response elements that bind TP53 (p53) (Rikhof et al. 2003).
Where:
  p-S15,S20-TP53 Tetramer:CASP10 Gene = complex of p-S15,S20-TP53 Tetramer, CASP10 Gene
PMID: 14688482
Follows, from another pathway: CHEK2 phosphorylates TP53; CHEK1 phosphorylates TP53; PLK3 phosphorylates TP53
Leads to: step 15

(15) TP53 stimulates CASP10 expression
Inputs: CASP10 Gene [nucleoplasm]
Outputs: CASP10(1-521) [cytosol]
Positive regulators: p-S15,S20-TP53 Tetramer:CASP10 Gene [nucleoplasm] (active unit: p-S15,S20-TP53 Tetramer)
Upon binding to p53 response elements at the CASP10 (caspase-10) gene locus, TP53 (p53) stimulates CASP10 expression (Rikhof et al. 2003). CASP10 is involved in apoptosis triggered by death receptor signaling (Wang et al. 2001, Sprick et al. 2002).
PMID: 14688482, 11717445, 12198154
Leads on, in another pathway, to: TRAIL:TRAIL-Receptor2 Trimer:FADD complex binds procaspase-10; Dimerzation of procaspase-8, procaspase-10; FASL:FAS Receptor Trimer:FADD complex binds procaspase-10; Recruitment of caspase-8 and -10 to FADD complex

(16) TP53 binds the APAF1 gene promoter
Inputs: p-S15,S20-TP53 Tetramer + APAF1 gene
Outputs: p-S15,S20-TP53 Tetramer:APAF1 Gene
Compartment: nucleoplasm
TP53 (p53) binds the p53 response element in the promoter of the APAF1 gene (Robles et al. 2001).
Where:
  p-S15,S20-TP53 Tetramer:APAF1 Gene = complex of p-S15,S20-TP53 Tetramer, APAF1 gene
PMID: 11559530
Follows, from another pathway: CHEK2 phosphorylates TP53; CHEK1 phosphorylates TP53; PLK3 phosphorylates TP53
Leads to: step 17

(17) TP53 stimulates APAF1 gene expression
Inputs: APAF1 gene [nucleoplasm]
Outputs: APAF1 [cytosol]
Positive regulators: p-S15,S20-TP53 Tetramer:APAF1 Gene [nucleoplasm] (active unit: p-S15,S20-TP53 Tetramer)
Once bound to the p53 response element in the promoter of the APAF1 gene, TP53 (p53) stimulates APAF1 transcription (Robles et al. 2001). APAF1 participates in the intrinsic apoptosis pathway, where its interaction with cytochrome C mediates the autocatalytic activation of pro-caspase-9 (Hu et al. 1999).
PMID: 11559530, 10393175
Leads on, in another pathway, to: CYCS binds to APAF1

Genes (12): APAF1, ATM, CASP1, CASP10, CASP2, CASP6, CRADD, NLRC4, PIDD1, TP53, TP63, TP73

Name of the pathway: TP53 Regulates Transcription of Caspase Activators and Caspases
Reactome R-HSA-6803207

Part of: TP53 Regulates Transcription of Cell Death Genes

TP53 (p53) transcriptionally regulates cytosolic caspase activators, such as APAF1, PIDD1, and NLRC4, and caspases themselves, such as CASP1, CASP6 and CASP10. These caspases and their activators are involved either in the intrinsic apoptosis pathway or in the extrinsic apoptosis pathway triggerred by death receptors or the inflammation-related cell death pyroptosis (Lin et al. 2000, Robles et al. 2001, Gupta et al. 2001, MacLachlan and El-Deiry 2002, Rikhof et al. 2003, Sadasivam et al. 2005, Brough and Rothwell 2007).
PMID: 11559530, 12089322, 17284521, 15580302, 10973264, 11278253, 14688482